Polyprenyl biosynthesis in Yarrowia lipolytica CLIB122
Subsystem of OptFlux repository model iYali4, a genome-scale metabolic model of Yarrowia lipolytica CLIB122. It holds 1 reaction and 1 gene.

1. trans-pentaprenyltranstransferase (1047), EC 2.5.1.-
   isopentenyl diphosphate_C5H12O7P2 + pentaprenyl diphosphate_C25H44O7P2 -> diphosphate_H4O7P2 + hexaprenyl diphosphate_C30H52O7P2  (mitochondrion)
   Genes: YALI0C18755g